Metabolic pathways (part 14 of 19)
Source: KEGG, through Pathway Commons. Organism: Homo sapiens.
Pathway Commons derived these pairs by rule from the database's reactions. Any PMIDs belong to those reactions, and may not test the pair.

Relations between its molecules:
- 2-phospho-D-glyceric acid is used to produce phosphoenolpyruvic acid.
- Each of trypanothione, ROOH is used to produce Oxidized trypanothione.
- transfer RNA is used to produce tRNA containing 6-isopentenyladenosine.
- triglyceride is used to produce 1,2-diacyl-sn-glycerol [PMID 7240206, 12810703, 15364929, 17603008, 20034933, 21068004]; fatty acid [PMID 1301939, 8485124, 15284087].
- 3-dehydrosphinganine is used to produce L-serine, palmitoyl-CoA, sphinganine.
- L-tyrosine is used to produce L-dopa [PMID 5294951, 9920892, 10727395]; (6R)-L-erythro-6,7-dihydrobiopterin, 4-hydroxyphenylpyruvic acid, L-alanine, L-dopaquinone, L-glutamic acid, ammonia, hydrogen peroxide.
- all-trans-retinal is used to produce all-trans-retinoic acid [PMID 8493914, 18805086, 23220587]; hydrogen peroxide; all-trans-retinol [PMID 9705317, 10753906, 11245473, 12036956, 12226107, 12680773 and 3 more].
- 7alpha-hydroxycholest-4-en-3-one is used to produce 7alpha-hydroxycholesterol.
- oxidized ferredoxin is used to produce (6R)-5,10-methylenetetrahydrofolic acid, acetyl-CoA, reduced ferredoxin, succinyl-CoA.
- L-allysine is used to produce L-2-Aminoadipate, L-saccharopine.
- D-glucitol is used to produce D-Fructose, alpha-D-glucose.
- alpha-D-glucose is used to produce Maltose, adenosine 5'-monophosphate, alpha-D-glucose 6-phosphate, sucrose; D-glucitol [PMID 1420136, 2112546, 8281941, 14401390, 15272156, 18220710].
- calcidiol is used to produce calcitriol [PMID 9333115, 10518789, 11856765, 12855575, 14671156, 15208365]; calciol.
- beta-D-galactosyl-(1->4)-beta-D-glucosyl-(1<->1)-N-acylsphingosine is used to produce CMP, D-Galactose, D-glucosyl-N-acylsphingosine, GA2, UDP, UDP-D-galactose, alpha-N-acetylneuraminyl-(2->3)-beta-D-galactosyl-(1->4)-beta-D-glucosyl-(1<->1')-ceramide, cytidine 5'-monophosphate; alpha-D-galactosyl-(1->4)-beta-D-galactosyl-(1->4)-beta-D-glucosylceramide [PMID 10748143, 12888565].
- CDP-diacylglycerol is used to produce 1-(3-sn-phosphatidyl)-sn-glycerol 3-phosphate, 1-phosphatidyl-1D-myo-inositol, CMP, CTP, cardiolipin, phosphatidic acid.
- sedoheptulose 1,7-bisphosphate is used to produce D-erythrose 4-phosphate, dihydroxyacetone phosphate.
- 3'-phospho-5'-adenylyl sulfate is used to produce 5'-adenylyl sulfate, adenosine 3',5'-bismonophosphate, galactosylceramide sulfate.
- acyl-CoA is used to produce 1-(alk-1-enyl)-2-acyl-sn-glycero-3-phosphoethanolamine, 2-acyl-1-alkyl-sn-glycero-3-phosphocholine, coenzyme A; 1-acyl-sn-glycerol 3-phosphate [PMID 17170135, 18238778, 18718904, 19336658].
- Each of adenosine 3',5'-bismonophosphate, galactosylceramide sulfate is used to produce 3'-phospho-5'-adenylyl sulfate, Cerebroside.
- sucrose is used to produce alpha-D-glucose [PMID 807575, 3800897, 3897250]; beta-D-fructofuranose.
- fumaric acid is used to produce (N(omega)-L-arginino)succinic acid, 1,4-benzoquinone, FAD, SAICAR, acceptor, orotic acid, succinic acid.
- L-lysine is used to produce L-saccharopine, biocytin.
- diglyceride is used to produce 6-O-[alpha-D-mannosyl-(1->4)-alpha-D-glucosaminyl]-O-acyl-1-phosphatidyl-1D-myo-inositol, 6-O-\{alpha-D-mannosyl-(1->2)-alpha-D-mannosyl-(1->6)-2-O-[(2-aminoethyl)phosphoryl]-alpha-D-mannosyl-(1->4)-alpha-D-glucosaminyl\}-O-acyl-1-phosphatidyl-1D-myo-inositol, CMP, phosphatidylethanolamine.
- L-glutamine is used to produce 5'-Phospho-ribosyl-N-formyl-glycinamidine, CTP, D-Glucosamine 6-phosphate, L-glutamic acid, ammonia, carbamoyl phosphate, guanosine 5'-monophosphate; adenosine 5'-monophosphate [PMID 911815, 1874447, 1998498, 2176490, 2564390, 2785919 and 25 more]; L-asparagine [PMID 2564390, 2886907].
- dTDP is used to produce ATP, dTMP, dTTP.
- dTTP is used to produce ATP, CMP, dTDP, uridine 5'-monophosphate.
- indol-3-ylacetaldehyde is used to produce indole-3-acetic acid.
- xanthosine is used to produce 5'-xanthylic acid, Xanthine, alpha-D-ribose 1-phosphate.
- cadaverine is used to produce 5-aminopentanal, ammonia, hydrogen peroxide.
- alpha-NeuNAc-(2->3)-beta-D-Gal-(1->3)-beta-D-GalNAc-(1->4)-[alpha-NeuNAc-(2->3)]-beta-D-Gal-(1->4)-beta-D-Glc-(1<->1')-Cer is used to produce CMP, CMP-N-acetyl-beta-neuraminic acid, alpha-N-acetylneuraminosyl-(2->3)-[beta-D-galactosyl-(1->3)-N-acetyl-beta-D-galactosaminyl-(1->4)]-beta-D-galactosyl-(1->4)-beta-D-glucosyl-(1<->1')-N-acylsphingosine, alpha-Neu5Ac-(2->8)-alpha-Neu5Ac-(2->3)-beta-Gal-(1->3)-beta-GalNAc-(1->4)-[alpha-Neu5Ac-(2->3)]-beta-Gal-(1->4)-beta-Glc-(1<->1')-Cer, cytidine 5'-monophosphate.
- 1D-myo-inositol 3-phosphate is used to produce myo-inositol [PMID 17068342]; 1D-myo-inositol 3,4-bisphosphate, D-glucopyranose 6-phosphate.
- thioredoxin disulfide is used to produce Reduced thioredoxin.
- alpha-N-acetylneuraminosyl-(2->3)-[beta-D-galactosyl-(1->3)-N-acetyl-beta-D-galactosaminyl-(1->4)]-beta-D-galactosyl-(1->4)-beta-D-glucosyl-(1<->1')-N-acylsphingosine is used to produce CMP, D-Galactose, UDP-D-galactose, UDP-alpha-D-galactose, alpha-NeuNAc-(2->3)-beta-D-Gal-(1->3)-beta-D-GalNAc-(1->4)-[alpha-NeuNAc-(2->3)]-beta-D-Gal-(1->4)-beta-D-Glc-(1<->1')-Cer, beta-D-GalNAc-(1->4)-[alpha-Neu5Ac-(2->3)]-beta-D-Gal-(1->4)-beta-D-Glc-(1<->1')-Cer, cytidine 5'-monophosphate.
- 1D-myo-inositol 1,3,4-trisphosphate is used to produce 1D-myo-inositol 3,4-bisphosphate, IP4, myo-inositol 1,3,4,6-tetrakisphosphate.
- dopamine is used to produce (R)-noradrenaline, 3,4-dihydroxyphenylacetaldehyde, 3-methoxytyramine, Dehydroascorbate, S-adenosyl-L-homocysteine, ammonia, hydrogen peroxide.
- zymosterol is used to produce 5alpha-cholesta-7,24-dien-3beta-ol [PMID 2422166, 10391218, 10391219].
- N-carbamoyl-beta-alanine is used to produce 5,6-dihydrouracil, ammonia, beta-alanine.
- D-glucurono-6,3-lactone is used to produce D-glucaric acid.
- N(2)-formyl-N(1)-(5-phospho-D-ribosyl)glycinamide is used to produce 10-formyltetrahydrofolic acid, 5'-Phospho-ribosyl-N-formyl-glycinamidine, L-glutamic acid, N(1)-(5-phospho-D-ribosyl)glycinamide.
- N-acetyl-D-glucosaminyldiphosphodolichol is used to produce N,N'-diacetylchitobiosyldiphosphodolichol, UDP, UDP-N-acetyl-alpha-D-glucosamine, dolichyl phosphate.
- deamido-NAD(+) is used to produce ATP, L-glutamic acid, nicotinic acid D-ribonucleotide; adenosine 5'-monophosphate [PMID 11579996, 11946484].
- alpha-D-galactosyl-(1->4)-beta-D-galactosyl-(1->4)-beta-D-glucosylceramide is used to produce Gb4Cer, UDP, UDP-D-galactose, UDP-alpha-D-galactose, beta-D-galactosyl-(1->4)-beta-D-glucosyl-(1<->1)-N-acylsphingosine.
- SAICAR is used to produce 5-amino-1-(5-phospho-D-ribosyl)imidazole-4-carboxylic acid, AICA ribonucleotide, ATP, L-aspartic acid, fumaric acid.
- anserine is used to produce N(pros)-methyl-L-histidine, beta-alanine.
- 1-phosphatidyl-1D-myo-inositol 4,5-bisphosphate is used to produce 1,2-diacyl-sn-glycerol, 1-phosphatidyl-1D-myo-inositol 4-phosphate, ATP; 1D-myo-inositol 1,4,5-trisphosphate [PMID 7486687, 10579907, 11399424, 11672421, 11752597, 13678960 and 5 more].
- N(1)-(5-phospho-D-ribosyl)glycinamide is used to produce 5-phospho-beta-D-ribosylamine, ATP, L-Tetrahydro-folic acid, N(2)-formyl-N(1)-(5-phospho-D-ribosyl)glycinamide, glycine.
- (R)-noradrenaline is used to produce (R)-adrenaline, 3,4-dihydroxymandelaldehyde, L-Normetanephrine, S-adenosyl-L-homocysteine, ammonia, hydrogen peroxide.
- holo-[acyl-carrier protein] is used to produce Lipoyl-[acp], apoprotein.
- 14-demethyllanosterol is used to produce 4a-Carboxy-4b-methyl-5a-cholesta-8,24-dien-3b-ol [PMID 6299366, 7430141, 14653780]; 4,4-dimethyl-5alpha-cholesta-8,14,24-trien-3beta-ol [PMID 7946524, 11969204].
- D-glucosyl-N-acylsphingosine is used to produce Ceramide, Glucose, UDP, UDP-D-glucose, UDPglucose; beta-D-galactosyl-(1->4)-beta-D-glucosyl-(1<->1)-N-acylsphingosine [PMID 11172001].
- 7,8-dihydroneopterin 3'-triphosphate is used to produce 7,8-dihydroneopterin, Triphosphate, dyspropterin.
- 5-formamido-1-(5-phospho-D-ribosyl)imidazole-4-carboxamide is used to produce 10-formyltetrahydrofolic acid, AICA ribonucleotide, ATP, formic acid.
- 1D-myo-inositol 4-phosphate is used to produce myo-inositol [PMID 17068342]; 1D-myo-inositol 1,4-bisphosphate.
- beta-D-mannosyldiacetylchitobiosyldiphosphodolichol is used to produce GDP-alpha-D-mannose, N,N'-diacetylchitobiosyldiphosphodolichol, alpha-D-mannosyl-beta-D-mannosyldiacetylchitobiosyldiphosphodolichol.
- 3alpha,7alpha,12alpha-trihydroxy-5beta-cholestan-26-oic acid is used to produce 3alpha,7alpha,12alpha-trihydroxy-5beta-cholestan-26-al, adenosine 5'-monophosphate; (25R)-3alpha,7alpha,12alpha-trihydroxy-5beta-cholestan-26-oyl-CoA [PMID 10479480, 10749848, 11980911].
- L-arabinitol is used to produce arabinose.
- pyridoxal 5'-phosphate is used to produce Pyridoxal.
- AICA ribonucleotide is used to produce 5-formamido-1-(5-phospho-D-ribosyl)imidazole-4-carboxamide, L-Tetrahydro-folic acid, SAICAR.
- trans-3-Chloroallyl aldehyde is used to produce 3-chloroacrylic acid, trans-3-chloroprop-2-en-1-ol.
- Each of Cis-3-chloroacrylic-acid, cis-3-chloroprop-2-en-1-ol is used to produce cis-3-Chloroallyl aldehyde.
- 24-methylenecholesterol is used to produce campesterol, ergosta-5,7,24(28)-trien-3beta-ol.
- (6R)-5,10-methylenetetrahydrofolic acid is used to produce (6R)-5,10-methenyltetrahydrofolic acid, 2-Methylserine, 5-methyltetrahydrofolic acid, L-Tetrahydro-folic acid, S(8)-aminomethyldihydrolipoylprotein, dTMP, dihydrofolic acid, oxidized ferredoxin.
- Each of 3-chloroacrylic acid, trans-3-chloroprop-2-en-1-ol is used to produce trans-3-Chloroallyl aldehyde.
- 5,6-dihydroxyindole-2-carboxylic acid is used to produce indole-5,6-quinone-2-carboxylic acid.
- vanillylmandelic acid is used to produce 3,4-dihydroxymandelic acid, S-Adenosyl-L-methionine.
- arabinose is used to produce L-arabinitol.
- 7-N,N-Dimethylamino-1,2,3,4,5-pentathiocyclooctane is used to produce G00015, N(4)-\{beta-D-GlcNAc-(1->2)-alpha-D-Man-(1->3)-[beta-D-GlcNAc-(1->2)-alpha-D-Man-(1->6)]-beta-D-Man-(1->4)-beta-D-GlcNAcl-(1->4)-beta-D-GlcNAc\}-Asn residue, UDP-N-acetyl-alpha-D-glucosamine.
- 7alpha,12alpha-dihydroxy-5beta-cholestan-3-one is used to produce 5beta-cholestane-3alpha,7alpha,12alpha-triol [PMID 1591235, 3459552, 11158055, 12543708]; 7alpha,12alpha-dihydroxycholest-4-en-3-one.
- 7alpha-hydroxy-5beta-cholestan-3-one is used to produce 5beta-cholestane-3alpha,7alpha-diol [PMID 1554355, 1591235, 3459552, 11158055, 12543708].
- leucomycin is used to produce coenzyme A, leukotriene A4.
- 1,7-dimethylxanthine is used to produce 1,7-dimethyluric acid, 1-methyl-7H-xanthine, caffeine, formaldehyde, hydrogen peroxide; 5-acetamido-6-formamido-3-methyluracil [PMID 8068562, 8353847, 23517104].
- sulfuric acid is used to produce 5'-adenylyl sulfate.
- Gal-Xyl-Ser (linker glycan) is used to produce Gal-Gal-Xyl-Ser (linker glycan), UDP.
- 3alpha,7alpha,12alpha-trihydroxy-24-oxo-5beta-cholestan-26-oyl-CoA is used to produce 3alpha,7alpha,12alpha,24-tetrahydroxy-5beta-cholestan-26-oyl-CoA, choloyl-CoA; propionyl-CoA [PMID 1703300, 10706581, 12543708].
- 3-(4-oxo-4,5-dihydro-1H-imidazol-5-yl)propanoic acid is used to produce N-Formimino-L-glutamate, Urocanate.
- 3alpha,7alpha-dihydroxy-5beta-cholest-24-enoyl-CoA is used to produce (25S)-3alpha,7alpha-Dihydroxy-5beta-cholestanoyl-CoA, acceptor; 3alpha,7alpha,24-trihydroxy-5beta-cholestan-26-oyl-CoA [PMID 8902629, 11181649, 16766224].
- (S)-3-hydroxypalmitoyl-CoA is used to produce (E)-hexadec-2-enoyl-CoA.
- 3alpha,7alpha,24-trihydroxy-5beta-cholestan-26-oyl-CoA is used to produce 3alpha,7alpha-dihydroxy-5beta-cholest-24-enoyl-CoA; 3alpha,7alpha-dihydroxy-24-oxo-5beta-cholestan-26-oyl-CoA [PMID 8902629, 16766224].
- 5,6-dihydroxyindole is used to produce indole-5,6-quinone.
- Each of N-methyl-6-pyridone-3-carboxamide, N-methyl-4-pyridone-3-carboxamide is used to produce 1-methylnicotinamide.
- 3alpha,7alpha-dihydroxy-5beta-cholestan-26-al is used to produce 3alpha,7alpha-dihydroxy-5beta-cholestan-26-oic acid, 5beta-cholestane-3alpha,7alpha,26-triol.
- 1-methylpyrrolinium is used to produce N-methylputrescine.
- N-acetylneuraminic acid 9-phosphate is used to produce Neu5Ac.
- 3alpha,7alpha,12alpha,24-tetrahydroxy-5beta-cholestan-26-oyl-CoA is used to produce 3alpha,7alpha,12alpha-trihydroxy-24-oxo-5beta-cholestan-26-oyl-CoA.
- (S)-3-hydroxytetradecanoyl-CoA is used to produce trans-tetradec-2-enoyl-CoA.
- 5,6-dihydrothymine is used to produce 3-ureidoisobutyric acid; thymine [PMID 1512248, 8221682].
- leukotriene F4 is used to produce 4-aminobutanal, GalNAc.
- 3alpha,7alpha,12alpha-trihydroxy-5beta-cholest-24-en-26-oyl-CoA is used to produce (25S)-3alpha,7alpha,12alpha-Trihydroxy-5beta-cholestan-26-oyl-CoA, acceptor.
- alpha-Neu5Ac-(2->8)-alpha-Neu5Ac-(2->3)-beta-Gal-D-(1->3)-beta-D-GalNAc-(1->4)-[alpha-Neu5Ac-(2->8)-alpha-Neu5Ac-(2->3)]-beta-D-Gal-(1->4)-beta-D-Glc-(1<->1')-Cer is used to produce CMP-N-acetyl-beta-neuraminic acid, alpha-Neu5Ac-(2->3)-beta-D-Gal-(1->3)-beta-D-GalNAc-(1->4)-[alpha-Neu5Ac-(2->8)-alpha-Neu5Ac-(2->3)]-beta-D-Gal-(1->4)-beta-D-Glc-(1<->1')-Cer.
- trans-oct-2-enoyl-CoA is used to produce FAD, octanoyl-CoA; (S)-3-hydroxyoctanoyl-CoA [PMID 8012501, 8188243, 13295248].
- hexanoyl-CoA is used to produce 3-oxooctanoyl-CoA, coenzyme A; trans-hex-2-enoyl-CoA [PMID 1774065, 3597357, 6240978, 7876265, 12654921, 17603022].
- oxirane is used to produce acetyl-CoA, ethylene glycol.
- 3,4-dihydroxymandelic acid is used to produce S-adenosyl-L-homocysteine, vanillylmandelic acid; 3,4-dihydroxymandelaldehyde [PMID 3466164, 10424772, 11790142, 11958479, 12604221, 12616643].
- 3-oxohexanoyl-CoA is used to produce acetyl-CoA, butyryl-CoA.
- Each of 3-demethylubiquinone-8, 2-Polyprenyl-3-methyl-5-hydroxy-6-methoxy-1,4-benzoquinone is used to produce 2-Polyprenyl-3-methyl-6-methoxy-1,4-benzoquinone, 2-hexaprenyl-6-methoxy-3-methyl-1,4-benzoquinone, S-adenosyl-L-homocysteine, ubiquinone-8, ubiquinones.
- alpha-Neu5Ac-(2->8)-alpha-Neu5Ac-(2->3)-beta-Gal-(1->3)-beta-GalNAc-(1->4)-[alpha-Neu5Ac-(2->3)]-beta-Gal-(1->4)-beta-Glc-(1<->1')-Cer is used to produce CMP-N-acetyl-beta-neuraminic acid, alpha-NeuNAc-(2->3)-beta-D-Gal-(1->3)-beta-D-GalNAc-(1->4)-[alpha-NeuNAc-(2->3)]-beta-D-Gal-(1->4)-beta-D-Glc-(1<->1')-Cer.
- alpha-Fuc-(1->2)-[alpha-Fuc-(1->2)-beta-Gal-(1->3)-alpha-GalNAc-(1->3)]-beta-Gal-(1->4)-beta-GlcNAc-(1->3)-beta-Gal-(1->4)-beta-Glc-(1<->1')-Cer is used to produce UDP; alpha-GalNAc-(1->3)-[alpha-Fuc-(1->2)]-beta-Gal-(1->3)-alpha-GalNAc-(1->3)-[alpha-Fuc-(1->2)]-beta-Gal-(1->4)-beta-GlcNAc-(1->3)-beta-Gal-(1->4)-beta-Glc-(1->1')-Cer [PMID 2121736, 11421346, 12198488].
- trans-tetradec-2-enoyl-CoA is used to produce FAD, myristoyl-CoA; (S)-3-hydroxytetradecanoyl-CoA [PMID 1550553].
- caffeine is used to produce 1,7-dimethylxanthine, formaldehyde [PMID 8553685].
- Each of 2-hexaprenyl-6-methoxy-1,4-benzoquinone, 2-Polyprenyl-6-methoxy-1,4-benzoquinone is used to produce 2-Polyprenyl-3-methyl-6-methoxy-1,4-benzoquinone, 2-Polyprenyl-6-methoxyphenol, 2-hexaprenyl-6-methoxy-3-methyl-1,4-benzoquinone, 2-hexaprenyl-6-methoxyphenol, S-adenosyl-L-homocysteine.
- methacrylyl-CoA is used to produce (S)-3-hydroxyisobutyryl-CoA [PMID 9073515, 26251176].
- 3-hydroxypropanoyl-CoA is used to produce 3-hydroxypropionic acid, coenzyme A.
- Apo-[carboxylase] is used to produce adenosine 5'-monophosphate.
- (S)-methylmalonaldehydic acid is used to produce (S)-3-Hydroxy-2-methyl-propanoic acid, propionyl-CoA.
- (5-hydroxyindol-3-yl)acetic acid is used to produce (5-hydroxyindol-3-yl)acetaldehyde [PMID 8155713, 8605195].
- 3-iodo-L-tyrosine is used to produce 2-aminoacrylic acid, 3,3',5-triiodo-L-thyronine [PMID 2997169, 3153466, 3475693].
- 3,4-dihydroxymandelaldehyde is used to produce 3,4-dihydroxymandelic acid [PMID 3466164, 10424772, 11790142, 11958479, 12604221, 12616643].
- (2,3,3-trimethyl-5-oxocyclopent-3-enyl)acetyl-CoA is used to produce G00008, Glucose, N-\{alpha-Glc-(1->3)-alpha-Glc-(1->3)-alpha-Man-(1->2)-alpha-Man-(1->2)-alpha-Man-(1->3)-[alpha-Man-(1->2)-alpha-Man-(1->3)-[alpha-Man-(1->2)-alpha-Man-(1->6)]-alpha-Man-(1->6)]-beta-Man-(1->4)-beta-GlcNAc-(1->4)-beta-GlcNAc\}-L-Asn residue, glycan G00008.
- 3-oxolauroyl-CoA is used to produce acetyl-CoA; decanoyl-CoA [PMID 1550553].
- chloroacetic acid is used to produce chloroacetaldehyde.
- biocytin is used to produce biotin [PMID 5867120, 6883721, 7509806, 7758201, 8001986, 8593541 and 4 more]; L-lysine.
- chloroacetaldehyde is used to produce chloroacetic acid.
- 7-dehydrodesmosterol is used to produce cholesta-5,7-dien-3beta-ol.
- 3-methoxy-4-hydroxyphenylglycolaldehyde is used to produce vanillylmandelic acid.
- beta-D-Gal-(1->3)-beta-D-GalNAc-(1->4)-beta-D-Gal-(1->4)-beta-D-Glc-(1<->1')-Cer is used to produce CMP, GA2, GM1b, UDP-D-galactose, UDP-alpha-D-galactose, cytidine 5'-monophosphate.
- cocaine is used to produce benzoic acid, benzoyl-CoA, ecgonine methyl ester.
- estriol is used to produce 16alpha-hydroxyestrone.
- 3,4-dihydroxyphenylacetaldehyde is used to produce (3,4-dihydroxyphenyl)acetic acid.
- formamidopyrimidine nucleoside triphosphate is used to produce formic acid; 2,5-diamino-6-ribosylamino-4(3H)pyrimidinone 5'-triphosphate [PMID 10727395].
- beta-D-fructofuranose 1,6-bisphosphate is used to produce D-glyceraldehyde 3-phosphate, beta-D-fructofuranose 6-phosphate, dihydroxyacetone phosphate.
- 5beta-cholestane-3alpha,7alpha-diol is used to produce 5beta-cholestane-3alpha,7alpha,26-triol; 7alpha-hydroxy-5beta-cholestan-3-one [PMID 1554355, 1591235, 3459552].
- alpha-Neu5Ac-(2->3)-beta-D-Gal-(1->3)-beta-D-GalNAc-(1->4)-[alpha-Neu5Ac-(2->8)-alpha-Neu5Ac-(2->3)]-beta-D-Gal-(1->4)-beta-D-Glc-(1<->1')-Cer is used to produce CMP, CMP-N-acetyl-beta-neuraminic acid, beta-D-Gal-(1->3)-beta-D-GalNAc-(1->4)-[alpha-Neu5Ac-(2->8)-alpha-Neu5Ac-(2->3)]-beta-D-Gal-(1->4)-beta-D-Glc-(1<->1')-Cer, cytidine 5'-monophosphate; alpha-Neu5Ac-(2->8)-alpha-Neu5Ac-(2->3)-beta-Gal-D-(1->3)-beta-D-GalNAc-(1->4)-[alpha-Neu5Ac-(2->8)-alpha-Neu5Ac-(2->3)]-beta-D-Gal-(1->4)-beta-D-Glc-(1<->1')-Cer [PMID 9199191].
- alpha-D-mannosyl-beta-D-mannosyldiacetylchitobiosyldiphosphodolichol is used to produce GDP-alpha-D-mannose, alpha-D-Man-(1->3)-[alpha-D-Man-(1->6)]-beta-D-Man-(1->4)-beta-D-GlcNAc-(1->4)-2-alpha-D-GlcNAc(PP-Dol), beta-D-mannosyldiacetylchitobiosyldiphosphodolichol.
- S-methyl-5-thio-D-ribulose 1-phosphate is used to produce S-methyl-5-thio-alpha-D-ribose 1-phosphate.
- amylose is used to produce Maltose.
- (4-hydroxy-3-methoxyphenyl)acetaldehyde is used to produce homovanillic acid [PMID 1898068, 6422947, 9732974, 17379813, 18621017].
- beta-D-xylose is used to produce Gal-Xyl-Ser (linker glycan), UDP.
- beta-D-Gal-(1->3)-beta-D-GalNAc-(1->4)-[alpha-Neu5Ac-(2->8)-alpha-Neu5Ac-(2->3)]-beta-D-Gal-(1->4)-beta-D-Glc-(1<->1')-Cer is used to produce CMP, UDP-D-galactose, UDP-alpha-D-galactose, beta-D-GalNAc-(1->4)-[alpha-Neu5Ac-(2->8)-alpha-Neu5Ac-(2->3)]-beta-D-Gal-(1->4)-beta-D-Glc-(1<->1')-Cer, cytidine 5'-monophosphate; alpha-Neu5Ac-(2->3)-beta-D-Gal-(1->3)-beta-D-GalNAc-(1->4)-[alpha-Neu5Ac-(2->8)-alpha-Neu5Ac-(2->3)]-beta-D-Gal-(1->4)-beta-D-Glc-(1<->1')-Cer [PMID 9266697].
- (S)-3-hydroxyisobutyryl-CoA is used to produce (S)-3-Hydroxy-2-methyl-propanoic acid, coenzyme A.
- 3-oxooctanoyl-CoA is used to produce acetyl-CoA; hexanoyl-CoA [PMID 1121274, 1679347, 3194209, 6378901, 8241273].
- (S)-3-hydroxyhexanoyl-CoA is used to produce trans-hex-2-enoyl-CoA.
- alpha-D-Galp-(1->3)-[alpha-L-Fucp-(1->2)]-beta-D-Galp-(1->3)-beta-D-GlcpNAc-(1->3)-beta-D-Galp-(1->4)-beta-D-Glcp-(1->1')-Cer is used to produce GDP, alpha-D-Gal-(1->3)-[alpha-L-Fuc-(1->2)]-beta-D-Gal-(1->3)-[alpha-L-Fuc-(1->4)]-beta-D-GlcNAc-(1->3)-beta-D-Gal-(1->4)-beta-D-Glc-(1->1')-Cer.
- 11-deoxycortisol is used to produce cortisol [PMID 1741400, 2592361, 9536209, 15755848]; oxidized ferredoxin.
- (S)-3-hydroxydecanoyl-CoA is used to produce trans-dec-2-enoyl-CoA.
- Gal-Gal-Xyl-Ser (linker glycan) is used to produce UDP, beta-D-GlcpA-(1->3)-beta-D-Galp-(1->3)-beta-D-Galp-(1->4)-beta-D-Xylp.
- 5-amino-1-(5-phospho-D-ribosyl)imidazole-4-carboxylic acid is used to produce 5-amino-1-(5-phospho-beta-D-ribosyl)imidazole, SAICAR.
- alpha-Neu5NAc-(2->8)-alpha-Neu5NAc-(2->3)-beta-D-Gal-(1->4)-beta-D-Glc-(1<->1')-Cer is used to produce CMP, CMP-N-acetyl-beta-neuraminic acid, UDP, alpha-N-acetylneuraminyl-(2->3)-beta-D-galactosyl-(1->4)-beta-D-glucosyl-(1<->1')-ceramide, cytidine 5'-monophosphate; N-acetylneuraminyl-(2->8)-N-acetylneuraminyl-(2->8)-N-acetylneuraminyl-(2->3)-beta-D-galactosyl-(1->4)-beta-D-glucosyl-(1<->1')-N-acylsphingosine [PMID 9199191]; beta-D-GalNAc-(1->4)-[alpha-Neu5Ac-(2->8)-alpha-Neu5Ac-(2->3)]-beta-D-Gal-(1->4)-beta-D-Glc-(1<->1')-Cer [PMID 1601877, 7890749, 11018043, 23746551, 29802621].
- 7alpha,12alpha-dihydroxycholest-4-en-3-one is used to produce 7alpha,12alpha-dihydroxy-5beta-cholestan-3-one [PMID 7508385, 12543708].
- decanoyl-CoA is used to produce trans-dec-2-enoyl-CoA [PMID 3597357, 13295225]; 3-oxolauroyl-CoA, coenzyme A.
- cardiolipin is used to produce CDP-diacylglycerol, phosphatidylglycerol.
- 2,5-dihydroxybenzaldehyde is used to produce 2,5-dihydroxybenzoic acid.
- 3-oxodecanoyl-CoA is used to produce acetyl-CoA; octanoyl-CoA [PMID 1550553].
- cob(I)yrinic acid a,c diamide is used to produce Triphosphate, adenosylcob(III)yrinic acid a,c-diamide.
- 3alpha,7alpha-dihydroxy-24-oxo-5beta-cholestan-26-oyl-CoA is used to produce 3alpha,7alpha,24-trihydroxy-5beta-cholestan-26-oyl-CoA.
- N-acetylneuraminyl-(2->8)-N-acetylneuraminyl-(2->8)-N-acetylneuraminyl-(2->3)-beta-D-galactosyl-(1->4)-beta-D-glucosyl-(1<->1')-N-acylsphingosine is used to produce CMP-N-acetyl-beta-neuraminic acid, UDP, alpha-Neu5NAc-(2->8)-alpha-Neu5NAc-(2->3)-beta-D-Gal-(1->4)-beta-D-Glc-(1<->1')-Cer; beta-GalNAc-(1->4)-[alpha-Neu5Ac-(2->8)-alpha-Neu5Ac-(2->8)-alpha-Neu5Ac-(2->3)]-beta-Gal-(1->4)-beta-Glc-(1->1')-Cer [PMID 1601877].
- campesterol is used to produce 24-methylenecholesterol.
- (S)-3-hydroxyoctanoyl-CoA is used to produce trans-oct-2-enoyl-CoA.
- beta-D-fructofuranose is used to produce sucrose.
- beta-D-GalNAc-(1->4)-[alpha-Neu5Ac-(2->8)-alpha-Neu5Ac-(2->3)]-beta-D-Gal-(1->4)-beta-D-Glc-(1<->1')-Cer is used to produce UDP, UDP-N-acetylgalactosamine, alpha-Neu5NAc-(2->8)-alpha-Neu5NAc-(2->3)-beta-D-Gal-(1->4)-beta-D-Glc-(1<->1')-Cer, beta-D-Gal-(1->3)-beta-D-GalNAc-(1->4)-[alpha-Neu5Ac-(2->8)-alpha-Neu5Ac-(2->3)]-beta-D-Gal-(1->4)-beta-D-Glc-(1<->1')-Cer.
- dehydroepiandrosterone is used to produce androst-4-ene-3,17-dione [PMID 2243100, 9536209, 12832414].
- alpha-L-Fuc-(1->2)-beta-D-Gal-(1->4)-beta-D-GlcNAc-(1->3)-beta-D-Gal-(1->4)-beta-D-Glc-(1->1')-Cer is used to produce GDP, UDP, alpha-D-Galp-(1->3)-[alpha-L-Fucp-(1->2)]-beta-D-Galp-(1->4)-beta-D-GlcpNAc-(1->3)-beta-D-Galp-(1->4)-beta-D-Glcp-(1->1')-Cer; alpha-L-Fuc-(1->2)-beta-D-Gal-(1->4)-[alpha-L-Fuc-(1->3)]-beta-D-GlcNAc-(1->3)-beta-D-Gal-(1->4)-beta-D-Glc-(1->1')-Cer [PMID 10386598].
- chenodeoxycholoyl-CoA is used to produce ATP, chenodeoxycholic acid, coenzyme A.
- trans-hex-2-enoyl-CoA is used to produce FAD; hexanoyl-CoA [PMID 12654921]; (S)-3-hydroxyhexanoyl-CoA [PMID 8012501, 8188243].
- Each of 2-hexaprenyl-6-methoxy-3-methyl-1,4-benzoquinone, 2-Polyprenyl-3-methyl-6-methoxy-1,4-benzoquinone is used to produce 2-Polyprenyl-3-methyl-5-hydroxy-6-methoxy-1,4-benzoquinone, 2-Polyprenyl-6-methoxy-1,4-benzoquinone, 2-hexaprenyl-6-methoxy-1,4-benzoquinone, 3-demethylubiquinone-8, S-Adenosyl-L-methionine.
- alpha-L-Fuc-(1->2)-beta-D-Gal-(1->3)-beta-D-GlcNAc-(1->3)-beta-D-Gal-(1->4)-beta-D-Glc-(1->1')-Cer is used to produce GDP, UDP, alpha-D-Galp-(1->3)-[alpha-L-Fucp-(1->2)]-beta-D-Galp-(1->3)-beta-D-GlcpNAc-(1->3)-beta-D-Galp-(1->4)-beta-D-Glcp-(1->1')-Cer, alpha-L-Fuc-(1->2)-beta-D-Gal-(1->3)-[alpha-L-Fuc-(1->4)]-beta-D-GlcNAc-(1->3)-beta-D-Gal-(1->4)-beta-D-Glc-(1->1')-Cer.
- zinc protoporphyrin is used to produce (alpha-D-mannosyl)4-beta-D-mannosyldiacetylchitobiosyldiphosphodolichol, G00006, GDP-alpha-D-mannose, alpha-D-Man-(1->3)-[alpha-D-Man-(1->6)]-beta-D-Man-(1->4)-beta-D-GlcNAc-(1->4)-2-alpha-D-GlcNAc(PP-Dol).
- serotonin is used to produce N-acetylserotonin, coenzyme A.
- pyridoxine 5'-phosphate is used to produce hydrogen peroxide [PMID 15182361]; pyridoxal 5'-phosphate.
- 1D-myo-inositol 3,4-bisphosphate is used to produce 1D-myo-inositol 3-phosphate [PMID 7608176, 9295334]; 1D-myo-inositol 1,3,4-trisphosphate.
- dGDP is used to produce Reduced thioredoxin, dGTP.
- taurocholic acid is used to produce choloyl-CoA, taurine.
- (R)-adrenaline is used to produce L-Metanephrine, S-adenosyl-L-homocysteine.
- (E)-hexadec-2-enoyl-CoA is used to produce (S)-3-hydroxypalmitoyl-CoA, FAD, palmitoyl-CoA.
- calciol is used to produce calcidiol [PMID 7690968, 7937829, 12867411, 15465040].
- 2'-deoxyinosine is used to produce 2'-deoxyadenosine.
- iron(2+) is used to produce HEME.
- alpha-D-glucose 1-phosphate is used to produce UDP-D-glucose, UDPglucose, alpha-D-glucose 6-phosphate, galactose-1-phosphate.
- D-glyceraldehyde 3-phosphate is used to produce 3-phospho-D-glyceroyl dihydrogen phosphate, D-Fructose 1,6-bisphosphate, D-Ribose 5-phosphate, D-erythrose 4-phosphate, D-xylulose 5-phosphate, beta-D-fructofuranose 1,6-bisphosphate, beta-D-fructofuranose 6-phosphate.
- L-ascorbic acid is used to produce (R)-noradrenaline, Dehydroascorbate.
- 24-methylidenelophenol is used to produce 4alpha-Methylfecosterol.
- tRNA(Glu) is used to produce Glu-tRNA(Glu), adenosine 5'-monophosphate.
- 3-(indol-3-yl)pyruvic acid is used to produce 2-oxoglutaric acid, L-tryptophan.
- 4alpha-methyl-5alpha-ergosta-8,14,24(28)-trien-3beta-ol is used to produce 4alpha-Methylfecosterol, obtusifoliol.
- 5beta-pregnane-3,20-dione is used to produce hydrogen donor, progesterone.
- ethylene glycol is used to produce oxirane.
- oxaloacetic acid is used to produce (S)-malic acid, C05946, D-4-hydroxy-2-oxoglutarate(2-), D-aspartic acid, IDP, L-aspartic acid, phosphoenolpyruvic acid, pyruvic acid.
- phenylacetic acid is used to produce phenylacetaldehyde.
- benzoic acid is used to produce cocaine.
- formic acid is used to produce 10-formyltetrahydrofolic acid, 5-formamido-1-(5-phospho-D-ribosyl)imidazole-4-carboxamide, coenzyme A, lanosterol, obtusifoliol, pyruvic acid.
- Each of citric acid, oxalosuccinic acid is used to produce isocitric acid.
- butyric acid is used to produce acetic acid, adenosine 5'-monophosphate, butyryl-CoA.
- (S)-malic acid is used to produce (S)-lactic acid, oxaloacetic acid, pyruvic acid.
- allantoic acid is used to produce (-)-ureidoglycolic acid, urea.
- 3-hydroxypyruvic acid is used to produce 2-hydroxy-3-oxopropanoic acid, Glycerate, L-serine, glyoxylic acid, pyruvic acid.
- keto-phenylpyruvic acid is used to produce (2-hydroxyphenyl)acetic acid, L-phenylalanine, pyruvic acid.
- isocitric acid is used to produce 2-oxoglutaric acid, citric acid, oxalosuccinic acid.
- 1-alkyl-sn-glycero-3-phosphocholine is used to produce 2-acyl-1-alkyl-sn-glycero-3-phosphocholine, PAF, coenzyme A.
- 2-oxoglutaric acid is used to produce 3-(indol-3-yl)pyruvic acid, 3-Oxopropanoate, 3-Phospho-hydroxy-pyruvic acid, 3-mercaptopyruvic acid, 4-(2-aminophenyl)-2,4-dioxobutanoic acid, 4-hydroxyphenylpyruvic acid, 4-methyl-2-oxopentanoic acid, 4-methylthio-2-oxobutanoic acid, C05946, D-4-hydroxy-2-oxoglutarate(2-), Hydroxyproline, L-glutamic 5-semialdehyde, L-glutamic acid, L-saccharopine, [Dihydrolipoyllysine-residue succinyltransferase] S-succinyldihydrolipoyllysine, glutamic acid, glyoxylic acid, isocitric acid, reduced ferredoxin, succinic acid, succinyl-CoA.
- 2,5-Dichloro-carboxymethylenebut-2-en-4-olide is used to produce C12835.
- biotinyl-5'-AMP is used to produce ATP, adenosine 5'-monophosphate, biotin.
- 4-hydroxyphenyl acetate is used to produce acetic acid, hydroquinone.
- 5-aminopentanal is used to produce cadaverine.
- 5-hydroxy-2-oxo-4-ureido-2,5-dihydro-1H-imidazole-5-carboxylic acid is used to produce (S)-(+)-allantoin.
- Each of C26-CoA, phytosphingosine is used to produce N-acylphytosphingosine, coenzyme A.
- N-acylsphinganine is used to produce Ceramide, acceptor.
- N-acylphytosphingosine is used to produce C26-CoA, fatty acid, phytosphingosine.
- Butyryl-[acp] is used to produce 3-Oxohexanoyl-[acp], holo-[acyl-carrier protein] [PMID 4452359, 6137188, 7567999, 7834997, 8962082, 11750882].
- (R)-3-Hydroxydodecanoyl-[acp] is used to produce trans-Dodec-2-enoyl-[acp] [PMID 7567999]; 3-Oxododecanoyl-[acp] [PMID 4452359, 6137188, 7567999, 7834997, 8962082, 11750882].
- (R)-3-Hydroxyhexanoyl-[acp] is used to produce trans-Hex-2-enoyl-[acp] [PMID 7567999]; 3-Oxohexanoyl-[acp] [PMID 4452359, 6137188, 7567999, 7834997, 8962082, 11750882].
- Each of 5-acetamido-6-formamido-3-methyluracil, 1-methyl-7H-xanthine, 1,7-dimethyluric acid is used to produce 1,7-dimethylxanthine.
- CMP-2-aminoethylphosphonate is used to produce (2-aminoethyl)phosphonic acid, CMP, CTP.
- pyruvic acid is used to produce (S)-lactic acid, (S)-malic acid, 2-(1-hydroxyethyl)thiamine diphosphate, 3-Oxopropanoate, 3-hydroxypyruvic acid, 3-methyl-2-oxobutanoic acid, 4-hydroxyphenylpyruvic acid, L-alanine, acetyl-CoA, adenosine 5'-monophosphate, dADP, ferricytochrome c, formic acid, glyoxylic acid, keto-phenylpyruvic acid, nucleoside 5'-diphosphate, oxaloacetic acid, phosphoenolpyruvic acid, reduced ferredoxin.
- N(4)-\{N-acetyl-beta-D-glucosaminyl-(1->2)-alpha-D-mannosyl-(1->3)-[N-acetyl-beta-D-glucosaminyl-(1->2)-alpha-D-mannosyl-(1->6)]-beta-D-mannosyl-(1->4)-N-acetyl-beta-D-glucosaminyl-(1->4)-[alpha-L-fucosyl-(1->6)]-N-acetyl-beta-D-glucosaminyl\}-L-asparagine is used to produce 7-methylguanosine 5'-phosphate(1+), G00015, GDP-L-fucose, N(4)-\{beta-D-GlcNAc-(1->2)-alpha-D-Man-(1->3)-[beta-D-GlcNAc-(1->2)-alpha-D-Man-(1->6)]-beta-D-Man-(1->4)-beta-D-GlcNAcl-(1->4)-beta-D-GlcNAc\}-Asn residue, UDP.
- 3-hydroxypropionic acid is used to produce 3-hydroxypropanoyl-CoA.
- 4-methylthio-2-oxobutanoic acid is used to produce 2-oxoglutaric acid, L-methionine.
- alpha-amino acid is used to produce 2-oxobutanoic acid, 5-L-glutamyl amino acid, L-cysteine, Urocanate, ammonia, leukotriene D4.